EC 1.3.3.6: acyl-CoA oxidase (BRENDA) (part 3 of 6)

Inhibitors (-):
- glutathione protects against inhibition with sulfhydryl reagents; Candida tropicalis [Shimizu 1979]
- 10,12-tricosadiynoic acid-CoA (TDYA-CoA, development of the specific inhibitor of acyl-CoA oxidase-1, the acetylenic acid is a suicide substrate of ACOX1 with high affinity to the target and high selectivity in vivo. TDYA-CoA rapidly inhibits ACOX1 activity in vitro by 92% and in vivo, but only if free TDYA is activated as the CoA thioester, the substrate form. Inhibition of ACOX1 by TDYA-CoA is irreversible, inhibition kinetics parameters KI and kinact are calculated to be 680 nM and 3.18/min, respectively. It is possible that TDYA-CoA forms a covalent bond with a key residue in the catalytic center of ACOX1 and irreversibly inhibits the enzyme. Isozyme ACOX2 activity is not affected by the compound); Rattus norvegicus [Zeng 2017]
- 2-bromopalmitic acid; Rattus norvegicus [Chu 1994]
- 2-bromopalmitoyl-CoA; Rattus norvegicus [Chu 1994]
- 2-tetradecylglycidic acid; Rattus norvegicus [Chu 1994]
- 3,4-pentadienoyl-CoA (rapid, irreversible); Candida tropicalis [Jiang 1983]
- 3-ketoacyl-CoA substrate analogues (complex formation with anionic forms of 3-ketoacyl-CoA); Rattus norvegicus [Tamaoki 1997]
- 3-ketohexadecanoyl-CoA; Rattus norvegicus [Osumi 1980]
- 3-octynoyl-CoA (irreversible); Candida tropicalis [Jiang 1983, Coudron 1983]
- 5,5'-dithiobis(2-nitro-benzoic acid) (inactivates by modification of sulfhydryl groups and loss of FAD); Candida tropicalis [Coudron 1983]
- acetyl-CoA (competitive inhibition); Rattus norvegicus [Hovik 1989]
- AgNO3; Candida tropicalis, Glutamicibacter nicotianae [Shimizu 1979, Sztajer 1993]
- antimycin A; Rattus norvegicus [Vamecq 1987]
- antimycin A (with addition of rotenone); Rattus norvegicus [Chu 1994]
- C16-C18 fatty acyl-CoA (at fairly low concentrations); Mus musculus [Nwosu 1986]
- CH3COOK; Rattus norvegicus [Osumi 1980]
- CoA; Rattus norvegicus [Hovik 1989]
- Detergents (inactiviation via dissociation of subunits); Homo sapiens [Chu 1995]
- Detergents (no inhibition with Triton-X 100); Rattus norvegicus [Chu 1994]
- FMN (uncompetitive inhibition); Rattus norvegicus [Hovik 1989]
- HgCl2; Candida tropicalis, Glutamicibacter nicotianae [Shimizu 1979, Sztajer 1993]
- indole-3-butyric acid (inhibits root elongation); Arabidopsis thaliana [Adham 2005]
- KBr; Rattus norvegicus [Osumi 1980]
- KCl; Rattus norvegicus [Osumi 1980]
- KCN; Rattus norvegicus [Chu 1994]
- KI; Rattus norvegicus [Osumi 1980]
- KNO3; Rattus norvegicus [Osumi 1980]
- Mercuric acetate; Candida tropicalis [Shimizu 1979]
- Mg2+ (no effect on enzyme activity up to 20 mM, inhibitory above, 40% inhibition at 30 mM); Prunus persica [Zhang 2017]
- Mn2+ (has no significant effect on enzyme activity up to 10 mM); Prunus persica [Zhang 2017]
- N-ethylmaleimide (ACO retains more than 60% of the initial activity in the presence of 10 mM N-ethylmaleimide, at 37°C for 4 h; purified enzyme retains more than 60% activity in the presence of 10 mM at 37°C for 4 h, while other commercially available ACOs show only less than 10% activities after the same treatment); Paenarthrobacter ureafaciens [Bakke 2007]
- N-ethylmaleimide (shows less than 10% activity in the presence of 10 mM at 37 °C for 4 h); Candida sp. (in: Saccharomycetales) [Bakke 2007]
- N-ethylmaleimide (shows less than 10% activity in the presence of 10 mM at 37°C for 4 h); Arthrobacter sp. [Bakke 2007]
- NaCl; Rattus norvegicus [Osumi 1980]
- NaN3; Rattus norvegicus [Osumi 1980]
- NH4Cl; Rattus norvegicus [Osumi 1980]
- NH4SCN; Rattus norvegicus [Osumi 1980]
- oct-2-en-4-ynoyl-CoA (irreversible inactivation, pH dependent, higher under basic condition); Rattus norvegicus [Zeng 2008]
- p-chloromercuribenzoate; Candida tropicalis [Shimizu 1979]
- p-chloromercuribenzoate (slight inhibition); Glutamicibacter nicotianae [Sztajer 1993]
- phenol (high concentration, magnitude of inhibition depends on the nature of the acyl-CoA substrate); Yarrowia lipolytica [Luo 2000]
- Phenylmethylsulfonylfluoride (slight inhibition); Glutamicibacter nicotianae [Sztajer 1993]

Ki:
- 0.00047 mM for 3-ketohexadecanoyl-CoA; Rattus norvegicus [Osumi 1980]
- 0.03 mM for CoA (low concentration); Rattus norvegicus [Hovik 1989]
- 0.045 mM for oct-2-en-4-ynoyl-CoA; Rattus norvegicus [Zeng 2008]
- 0.3 mM for acetyl-CoA; Rattus norvegicus [Hovik 1989]
- 0.32 mM for CoA (high concentration); Rattus norvegicus [Hovik 1989]
- 0.55 mM for FMN; Rattus norvegicus [Hovik 1989]

KM:
- Michaelis-Menten hyperbolic kinetic model; Prunus persica [Zhang 2017]
- overview: Km of several monocarboxylic and dicarboxylic acyl-CoA as substrates; Rattus norvegicus [Suzuki 1989]
- 0.00000002 mM for palmitoyl-CoA; Paenarthrobacter ureafaciens [Bakke 2007]
- 0.00181 mM for palmitoyl-CoA (kidney enzyme); Rattus norvegicus [Reubsaet 1988]
- 0.002 mM for decanoyl-CoA (recombinant enzyme); Yarrowia lipolytica [Luo 2000]
- 0.002 mM for dodecanoyl-CoA (MCOX); Zea mays [Hooks 1996]
- 0.0025 mM for lignoceroyl-CoA; Beauveria bassiana [Alconada 2006]
- 0.0044 mM for stearoyl-CoA (isozyme AtACX2); Arabidopsis thaliana [Hooks 1999]
- 0.005 mM for O2; Rattus norvegicus [Osumi 1980]
- 0.0053 mM for myristoyl-CoA (isozyme AtACX1); Arabidopsis thaliana [Hooks 1999]
- 0.006 mM for hexanoyl-CoA (isozyme SCOX); Zea mays [Hooks 1996]
- 0.00633 mM for hexadecanedioyl-CoA (30°C); Yarrowia lipolytica [Luo 2002]
- 0.00683 mM for palmitoyl-CoA (isoform isoform ACOX-1.2, at pH 7.5 and 42°C); Haemonchus contortus [Shi 2021]
- 0.007 mM for palmitoyl-CoA (liver enzyme); Rattus norvegicus [Reubsaet 1988]
- 0.0072 mM for decanoyl-CoA (30°C); Yarrowia lipolytica [Luo 2002]
- 0.0073 mM for linoleoyl-CoA; Rattus norvegicus [Osumi 1980]
- 0.0093 mM for dec-4-cis-enoyl-CoA; Rattus norvegicus [Hovik 1989]
- 0.0096 mM for stearoyl-CoA; Rattus norvegicus [Osumi 1980]
- 0.01 mM for palmitoyl-CoA (recombinant enzyme from Spodoptera frugiperda cells); Homo sapiens [Chu 1995]
- 0.011 mM for myristoyl-CoA; Rattus norvegicus, Spinacia oleracea [Osumi 1980, Gerhardt 1985]
- 0.011 mM for oleoyl-CoA; Rattus norvegicus [Osumi 1980]
- 0.0116 mM for myristoyl-CoA; Rattus norvegicus [Osumi 1980]
- 0.0116 mM for palmitoyl-CoA; Rattus norvegicus [Osumi 1980]
- 0.01264 mM for palmitoyl-CoA (isoform isoform ACOX-1.3, at pH 7.5 and 42°C); Haemonchus contortus [Shi 2021]
- 0.013 mM for lauroyl-CoA; Rattus norvegicus [Osumi 1980]
- 0.0157 mM for dodecanoyl-CoA (isozyme AtACX3); Arabidopsis thaliana [Froman 2000]
- 0.018 mM for tetradecanoyl-CoA (30°C); Yarrowia lipolytica [Luo 2002]
- 0.0189 mM for dodecanoyl-CoA (isozyme AtACX1); Arabidopsis thaliana [Froman 2000]
- 0.019 mM for linoleoyl-CoA; Spinacia oleracea [Gerhardt 1985]
- 0.02 mM for decanoyl-CoA; Rattus norvegicus [Osumi 1980]
- 0.02 mM for hexanoyl-CoA (isozyme AtSACX); Arabidopsis thaliana [Froman 2000]
- 0.02 mM for palmitoyl-CoA; Cucumis sativus [Kirsch 1986]
- 0.023 mM for stearoyl-CoA; Spinacia oleracea [Gerhardt 1985]
- 0.024 mM for decanoyl-CoA; Candida tropicalis [Shimizu 1979]
- 0.024 mM for lauroyl-CoA; Candida tropicalis [Shimizu 1979]
- 0.025 mM for dodecanoyl-CoA (pH 7.0-9.5); Candida tropicalis [Coudron 1983]
- 0.027 mM for lauroyl-CoA (liver enzyme); Rattus norvegicus [Osumi 1980]
- 0.028 mM for palmitoyl-CoA (AOX1); Phascolarctos cinereus [Ngo 2003b]
- 0.029 mM for myristoyl-CoA; Candida tropicalis [Shimizu 1979]
- 0.03 mM for hexanoyl-CoA (in 50 mM phosphate buffer, pH 7.4, at 30°C); Rattus norvegicus [Zeng 2007]
- 0.032 mM for butyryl-CoA; Spinacia oleracea [Gerhardt 1985]
- 0.0335 mM for arachidoyl-CoA; Candida tropicalis [Shimizu 1979]
- 0.034 mM for stearoyl-CoA; Candida tropicalis [Shimizu 1979]
- 0.038 mM for palmitoyl-CoA (AOX2); Phascolarctos cinereus [Ngo 2003b]
- 0.042 mM for octanoyl-CoA; Candida tropicalis [Shimizu 1979]
- 0.043 mM for octanoyl-CoA (mutant enzyme Y232G, at pH 7.4 and 30°C); Rattus norvegicus [Deng 2018]
- 0.044 mM for cis-3-decenoyl-CoA (mutant E421D); Rattus norvegicus [Zeng 2006]
- 0.0443 mM for octanoyl-CoA (pH 7.4, 30°C, wild-type enzyme); Rattus norvegicus [Zeng 2004]
- 0.0443 mM for octanoyl-CoA (wild type enzyme, at pH 7.4 and 30°C); Rattus norvegicus [Deng 2018]
- 0.046 mM for oleoyl-CoA; Candida tropicalis [Shimizu 1979]
- 0.0502 mM for octanoyl-CoA (mutant enzyme Y401F, at pH 7.4 and 30°C); Rattus norvegicus [Deng 2018]
- 0.054 mM for cis-3-decenoyl-CoA (wild-type); Rattus norvegicus [Zeng 2006]
- 0.054 mM for cis-3-octenoyl-CoA (mutant E421D); Rattus norvegicus [Zeng 2006]
- 0.0546 mM for octanoyl-CoA (pH 7.4, 30°C, mutant enzyme E421D); Rattus norvegicus [Zeng 2004]
- 0.056 mM for trans-3-decenoyl-CoA (wild-type); Rattus norvegicus [Zeng 2006]
- 0.057 mM for cis-3-octenoyl-CoA (wild-type); Rattus norvegicus [Zeng 2006]
- 0.0573 mM for octanoyl-CoA (mutant enzyme Y232S, at pH 7.4 and 30°C); Rattus norvegicus [Deng 2018]
- 0.058 mM for octanoyl-CoA; Rattus norvegicus [Osumi 1980]
- 0.059 mM for trans-3-octenoyl-CoA (wild-type); Rattus norvegicus [Zeng 2006]
- 0.061 mM for octanoyl-CoA; Glutamicibacter nicotianae [Sztajer 1993]
- 0.0612 mM for octanoyl-CoA (mutant enzyme Y232F, at pH 7.4 and 30°C); Rattus norvegicus [Deng 2018]
- 0.063 mM for cis-3-hexenoyl-CoA (wild-type); Rattus norvegicus [Zeng 2006]
- 0.063 mM for trans-3-hexenoyl-CoA (wild-type); Rattus norvegicus [Zeng 2006]
- 0.064 mM for trans-3-decenoyl-CoA (mutant E421D); Rattus norvegicus [Zeng 2006]
- 0.066 mM for trans-3-octenoyl-CoA (mutant E421D); Rattus norvegicus [Zeng 2006]
- 0.067 mM for hexanoyl-CoA (recombinant enzyme); Yarrowia lipolytica [Luo 2000]
- 0.071 mM for dodecanoyl-CoA (pH 6.2); Candida tropicalis [Coudron 1983]
- 0.073 mM for palmitoyl-CoA (isoform ACOX1a); Homo sapiens [Oaxaca-Castillo 2007]
- 0.076 mM for cis-3-hexenoyl-CoA (mutant E421D); Rattus norvegicus [Zeng 2006]
- 0.07879 mM for palmitoyl-CoA (isoform isoform ACOX-1.1, at pH 7.5 and 37°C); Haemonchus contortus [Shi 2021]
- 0.083 mM for trans-3-hexenoyl-CoA (mutant E421D); Rattus norvegicus [Zeng 2006]
- 0.087 mM for octanoyl-CoA (liver enzyme); Rattus norvegicus [Reubsaet 1988]
- 0.09 mM for palmitoyl-CoA (isoform ACOX1b); Homo sapiens [Oaxaca-Castillo 2007]
- 0.092 mM for hexanoyl-CoA; Glutamicibacter nicotianae [Sztajer 1993]
- 0.1 mM for dodecanoyl-CoA (30°C); Yarrowia lipolytica [Luo 2002]
- 0.1319 mM for butyryl-CoA; Glutamicibacter nicotianae [Sztajer 1993]

kcat:
- pH-dependency of turnover number; Candida tropicalis [Coudron 1983]
- 0.0053 s-1 for trans-3-decenoyl-CoA (mutant E421D); Rattus norvegicus [Zeng 2006]
- 0.012 s-1 for trans-3-octenoyl-CoA (mutant E421D); Rattus norvegicus [Zeng 2006]
- 0.01567 s-1 for trans-3-decenoyl-CoA (wild-type); Rattus norvegicus [Zeng 2006]
- 0.0283 s-1 for trans-3-hexenoyl-CoA (mutant E421D); Rattus norvegicus [Zeng 2006]
- 0.04 s-1 for cis-3-decenoyl-CoA (mutant E421D); Rattus norvegicus [Zeng 2006]
- 0.045 s-1 for trans-3-octenoyl-CoA (wild-type); Rattus norvegicus [Zeng 2006]
- 0.05 s-1 for trans-3-hexenoyl-CoA (wild-type); Rattus norvegicus [Zeng 2006]
- 0.053 s-1 for cis-3-octenoyl-CoA (mutant E421D); Rattus norvegicus [Zeng 2006]
- 0.054 s-1 for octanoyl-CoA (mutant enzyme Y401F, at pH 7.4 and 30°C); Rattus norvegicus [Deng 2018]
- 0.056 s-1 for octanoyl-CoA (mutant enzyme Y232G, at pH 7.4 and 30°C); Rattus norvegicus [Deng 2018]
- 0.06167 s-1 for cis-3-decenoyl-CoA (wild-type); Rattus norvegicus [Zeng 2006]
- 0.07 s-1 for octanoyl-CoA; Glutamicibacter nicotianae [Sztajer 1993]
- 0.075 s-1 for cis-3-octenoyl-CoA (wild-type); Rattus norvegicus [Zeng 2006]
- 0.089 s-1 for hexanoyl-CoA (in 50 mM phosphate buffer, pH 7.4, at 30°C); Rattus norvegicus [Zeng 2007]
- 0.165 s-1 for cis-3-hexenoyl-CoA (mutant E421D); Rattus norvegicus [Zeng 2006]
- 0.203 s-1 for hexanoyl-CoA; Glutamicibacter nicotianae [Sztajer 1993]
- 0.225 s-1 for butyryl-CoA; Glutamicibacter nicotianae [Sztajer 1993]
- 0.3 s-1 for octanoyl-CoA (mutant enzyme Y232F, at pH 7.4 and 30°C); Rattus norvegicus [Deng 2018]
- 0.35 s-1 for cis-3-hexenoyl-CoA (wild-type); Rattus norvegicus [Zeng 2006]
- 0.5 s-1 for octanoyl-CoA (mutant enzyme Y232S, at pH 7.4 and 30°C); Rattus norvegicus [Deng 2018]
- 1.53 s-1 for decanoyl-CoA (recombinant enzyme); Yarrowia lipolytica [Luo 2000]
- 2.18 s-1 for octanoyl-CoA (pH 7.4, 30°C, mutant enzyme E421D); Rattus norvegicus [Zeng 2004]
- 3.47 s-1 for octanoyl-CoA (pH 7.4, 30°C, wild-type enzyme); Rattus norvegicus [Zeng 2004]
- 3.47 s-1 for octanoyl-CoA (wild type enzyme, at pH 7.4 and 30°C); Rattus norvegicus [Deng 2018]
- 78 s-1 for palmitoyl-CoA; Paenarthrobacter ureafaciens [Bakke 2007]
- 8.59 s-1 for hexanoyl-CoA (recombinant enzyme); Yarrowia lipolytica [Luo 2000]

kcat/KM:
- 1.1 mM-1 s-1 for octanoyl-CoA (mutant enzyme Y401F, at pH 7.4 and 30°C); Rattus norvegicus [Deng 2018]
- 1.3 mM-1 s-1 for octanoyl-CoA (mutant enzyme Y232G, at pH 7.4 and 30°C); Rattus norvegicus [Deng 2018]
- 4.9 mM-1 s-1 for octanoyl-CoA (mutant enzyme Y232F, at pH 7.4 and 30°C); Rattus norvegicus [Deng 2018]
- 78.3 mM-1 s-1 for octanoyl-CoA (wild type enzyme, at pH 7.4 and 30°C); Rattus norvegicus [Deng 2018]
- 8.7 mM-1 s-1 for octanoyl-CoA (mutant enzyme Y232S, at pH 7.4 and 30°C); Rattus norvegicus [Deng 2018]

Specific activity:
- isoform ACOX1a exhibits only 50% specific activity toward palmitoyl-CoA as compared to ACOX1b; Homo sapiens [Oaxaca-Castillo 2007]
- no activity in a second peroxisomal acyl-coenzyme A oxidase deficiency patient; Homo sapiens [Ferdinandusse 2010]
- overview: specific activity of enzyme from several sources with several substrates; Rattus norvegicus [Reubsaet 1988]
- specific activities in units/mg for isoform ACOX1a: 0.186 for eicosapentaenoyl-CoA, 0.237 for 4-methyl-nonanoyl-CoA, 0.15 for 16-hydroxy-palmitoyl-CoA, 0.336 for 4,8,12-trimethyl-tridecanoyl-CoA, 0.372 for 1,16-hexadecadioyl-CoA, 0.699 for 6-phenyl-6-phenyl-hexanoyl-CoA, 0.076 for palmitoyl-CoA, specific activities in units/mg for isoform ACOX1b: 0.226 for eicosapentaenoyl-CoA, 0.278 for 4-methyl-nonanoyl-CoA, 0.298 for 16-hydroxy-palmitoyl-CoA, 0.423 for 4,8,12-trimethyl-tridecanoyl-CoA, 0.504 for 1,16-hexadecadioyl-CoA, 0.573 for 6-phenyl-6-phenyl-hexanoyl-CoA, 0.166 for palmitoyl-CoA; Homo sapiens [Oaxaca-Castillo 2007]
- 0.000016 µmol/min/mg (activity in one peroxisomal acyl-coenzyme A oxidase deficiency patient, pH not specified in the publication, temperature not specified in the publication); Homo sapiens [Ferdinandusse 2010]
- 0.0006 µmol/min/mg (liver homogenate); Rattus norvegicus [Chu 1994]
- 0.00502 µmol/min/mg (glucose-grown cultures with stearoyl-CoA as substrate); Beauveria bassiana [Alconada 2006]
- 0.00571 µmol/min/mg (glucose-grown cultures with behenoyl-CoA as substrate); Beauveria bassiana [Alconada 2006]
- 0.00613 µmol/min/mg (glucose-grown cultures with palmitoyl-CoA as substrate); Beauveria bassiana [Alconada 2006]
- 0.00615 µmol/min/mg (glucose-grown cultures with lignoceroyl-CoA as substrate); Beauveria bassiana [Alconada 2006]
- 0.00714 µmol/min/mg (alkane-grown cultures with stearoyl-CoA as substrate); Beauveria bassiana [Alconada 2006]
- 0.00758 µmol/min/mg (alkane-grown cultures with palmitoyl-CoA as substrate); Beauveria bassiana [Alconada 2006]
- 0.008-4 µmol/min/mg (alkane-grown cultures with behenoyl-CoA as substrate); Beauveria bassiana [Alconada 2006]
- 0.0108 µmol/min/mg (alkane-grown cultures with lignoceroyl-CoA as substrate); Beauveria bassiana [Alconada 2006]
- 0.375 µmol/min/mg (purified isozyme SCOX); Zea mays [Hooks 1996]
- 1.39 µmol/min/mg (purified recombinant enzyme, pH 7.4, 25°C); Rattus norvegicus [Zeng 2017]
- 1.45 µmol/min/mg; Rattus norvegicus [Osumi 1978]
- 1.5 µmol/min/mg; Rattus norvegicus [Zeng 2004]
- 1.7 µmol/min/mg (crude enzyme); Paenarthrobacter ureafaciens [Bakke 2007]
- 1.7 µmol/min/mg (crude extract, at 37°C); Paenarthrobacter ureafaciens [Bakke 2007]
- 1.95 µmol/min/mg (recombinant enzyme, purified); Yarrowia lipolytica [Luo 2000]
- 19.13 µmol/min/mg; Candida tropicalis [Shimizu 1979]
- 19.7 µmol/min/mg; Yarrowia lipolytica [Luo 2002]
- 2.04 µmol/min/mg (purified enzyme); Rattus norvegicus [Osumi 1980]
- 2.12 µmol/min/mg (purified enzyme); Rattus norvegicus [Chu 1994]
- 2.5 µmol/min/mg; Candida tropicalis [Ueda 1985]
- 27 µmol/min/mg (purified enzyme); Cucumis sativus [Kirsch 1986]
- 27.2 µmol/min/mg (purified enzyme); Rattus norvegicus [Inestrosa 1980]
- 5.3 µmol/min/mg (highly purified isozyme MCOX); Zea mays [Hooks 1996]
- 58 µmol/min/mg (purified enzyme); Candida tropicalis [Coudron 1983]
- 60.9 µmol/min/mg (purified enzyme); Paenarthrobacter ureafaciens [Bakke 2007]
- 60.9 µmol/min/mg (purified recombinant enzyme, at 37°C); Paenarthrobacter ureafaciens [Bakke 2007]
- 77.14 µmol/min/mg (purified enzyme); Glutamicibacter nicotianae [Sztajer 1993]

Function:
- adult peroxisomal acyl-coenzyme A oxidase deficiency, formerly also called pseudoneonatal adrenoleucodystrophy, is a disorder of peroxisomal fatty acid oxidation with a severe presentation with cerebellar and brainstem atrophy, phenotype, overview. Accumulation of very-long-chain fatty acids is the only diagnostic marker for SCOX deficiency; Homo sapiens [Ferdinandusse 2010]
- evolution (the enzyme is a member of the acyl-CoA oxidase/dehydrogenase superfamily); Chlamydomonas reinhardtii [Kong 2017]
- malfunction (deletion of gene aoxA leads to reduced growth on long chain fatty acids, but growth is not abolished by this mutation); Aspergillus nidulans [Reiser 2010]
- malfunction (enzyme knockdown results in a lethal phenotype of the infective stage and likely developmental parasitic larval stage within host animals); Haemonchus contortus [Shi 2021]
- malfunction (isoform ACOX2 deficiency leads to a Zellweger spectrum disorder lacking functional peroxisomes); Homo sapiens [Ferdinandusse 2018]
- malfunction (isolation of a mutant strain strongly impaired in oil remobilization and defective in gene CrACX2, under nitrogen depletion the mutant accumulated 20% more oil than the wild-type. The cracx2 mutant is impaired in fatty acid turnover during day/night cycles. The mutant strain is defective in beta-oxidation of fatty acids and cannot grow on oleic acid. The cracx2 mutant does not over-accumulate acyl-CoAs. Phenotype, overview); Chlamydomonas reinhardtii [Kong 2017]
- malfunction (mutations in the acyl-CoA oxidase genes acox-1, -2, and -3 lead to specific defects in ascaroside production); Caenorhabditis elegans [Zhang 2015]
- malfunction (mutations in the acyl-CoA oxidase genes acox-1, -2, and -3 lead to specific defects in ascaroside production. The acox-1 mutant produces an increased amount of asc-C9 and a reduced amount of asc-DELTAC9. Worms with mutations in acox-1 have a less severe phenotype, overview. They produce very little asc-omegaC3, asc-C5, asc-DELTAC7, and asc-DELTAC9 and, instead, accumulate asc-omegaC5 and asc-C9, implicating ACOX-1 in the beta-oxidation of both omega- and (omega-1)-ascarosides); Caenorhabditis elegans [Zhang 2015]
- malfunction (specific inhibition of ACOX1 by 10,12-tricosadiynoic acid increases hepatic mitochondrial fatty acid oxidation via activation of the adenosine 5'-monophosphate-activated protein kinase (SIRT1-AMPK) pathway and proliferator activator receptor alpha and reduces hydrogen peroxide accumulation in high fat diet-fed rats, which significantly decreases hepatic lipid and ROS contents, reduces body weight gain, and decreases serum triglyceride and insulin levels. The phosphorylation level of p70S6K (Thr389) in the livers of TDYA-treated rats decreases by 49% compared with the high-fat diet group); Rattus norvegicus [Zeng 2017]
- malfunction (the acx3acx4Col and acx1acx3acx4Col mutants are viable, enzyme activity in these mutants is significantly reduced on a range of substrates compared to the wild-type. Reducing ACX4 expression in several Arabidopsis backgrounds shows a split response, suggesting that the ACX4 gene and/or protein functions differently in Arabidopsis accessions, phenotypes, detailed overview. ACX2 levels are increased in acx1acx3acx4Col compared to Col-0 wild-type samples); Arabidopsis thaliana [Khan 2012]
- metabolism (ACOX1 is the first and rate-limiting enzyme of the peroxisomal beta-oxidation pathway); Homo sapiens [Vluggens 2010]
- metabolism (SCOX is the first enzyme of the peroxisomal beta-oxidation system and is involved in the oxidation of various fatty acids including very-long-chain fatty acids, long-chain dicarboxylic acids and polyunsaturated fatty acids, but not branched-chain fatty acids such as pristanic acid and the C27-bile acid intermediates); Homo sapiens [Ferdinandusse 2010]
- metabolism (ascaroside pheromones and beta-oxidation enzymes implicated in their biosynthesis, model for the role of specific acyl-CoA oxidase homo- and heterodimers in the biosynthetic pathway of (omega-1)-ascarosides and omega-ascarosides, overview); Caenorhabditis elegans [Zhang 2015]
- metabolism (the enzyme is involved in the peroxisomal beta-oxidation pathway); Aspergillus nidulans [Reiser 2010]
- metabolism (the enzyme participates in the biosynthesis of jasmonic acid in tea); Camellia sinensis [Xin 2019]
- metabolism (the isozymes are involved in the beta-oxidation in peroxisomes. Aox3p function is responsible for 90% and 75% of the total polyhydroxyalkanoate produced from either C9:0 or C13:0 fatty acid, respectively, whereas Aox5p encodes the main Aox involved in the biosynthesis of 70% of polyhydroxyalkanoate from C9:0 fatty acid. Other Aox isozymes, such as Aox1p, Aox2p, Aox4p and Aox6p, play no significant role in PHA biosynthesis, independent of the chain length of the fatty acid used, leaky-hose pipe beta-oxidation cycle model in Yarrowia lipolytica, overview); Yarrowia lipolytica [Haddouche 2010]
- physiological function (ACOX1b controls the spontaneous hepatic peroxisome proliferation); Homo sapiens [Vluggens 2010]
- physiological function (Caenorhabditis elegans uses ascaroside pheromones to induce development of the stress-resistant dauer larval stage and to coordinate various behaviors. Peroxisomal beta-oxidation cycles are required for the biosynthesis of the fatty acid-derived side chains of the ascarosides. The three acyl-CoA oxidases, which catalyze the first step in these beta-oxidation cycles, form different protein homo- and heterodimers with distinct substrate preferences. When the acyl-CoA oxidases are expressed alone or in pairs and purified, the resulting acyl-CoA oxidase homo- and heterodimers display different side-chain length preferences in an in vitro activity assay. The ACOX isozymes 1, 2, and 3 are involved in the important mechanism by which Caenorhabditis elegans increases the production of the most potent dauer pheromones, those with the shortest side chains, under specific environmental conditions. An ACOX-1 homodimer controls the production of ascarosideswith side chains with nine or fewer carbons, an ACOX-1/ACOX-3 heterodimer controls the production of those with side chains with seven or fewer carbons, and an ACOX-2 homodimer controls the production of those with omega-side chains with less than five carbons. . Role of the ACOX-1/ACOX-3 heterodimer in ascaroside biosynthesis, overview); Caenorhabditis elegans [Zhang 2015]
- physiological function (Caenorhabditis elegans uses ascaroside pheromones to induce development of the stress-resistant dauer larval stage and to coordinate various behaviors. Peroxisomal beta-oxidation cycles are required for the biosynthesis of the fatty acid-derived side chains of the ascarosides. The three acyl-CoA oxidases, which catalyze the first step in these beta-oxidation cycles, form different protein homo- and heterodimers with distinct substrate preferences. When the acyl-CoA oxidases are expressed alone or in pairs and purified, the resulting acyl-CoA oxidase homo- and heterodimers display different side-chain length preferences in an in vitro activity assay. The ACOX isozymes 1, 2, and 3 are involved in the important mechanism by which Caenorhabditis elegans increases the production of the most potent dauer pheromones, those with the shortest side chains, under specific environmental conditions. An ACOX-1 homodimer controls the production of ascarosideswith side chains with nine or fewer carbons, an ACOX-1/ACOX-3 heterodimer controls the production of those with side chains with seven or fewer carbons, and an ACOX-2 homodimer controls the production of those with omega-side chains with less than five carbons. ACOX-1 is required in the first step of the beta-oxidation cycle that processes a 9-carbon (omega-1)-side chain to a 7-carbon (omega-1)-side chain. Roles of the ACOX-1/ACOX-3 heterodimer and ACOX-1/ACOX-2 heterodimer in ascaroside biosynthesis, overview); Caenorhabditis elegans [Zhang 2015]
- physiological function (Caenorhabditis elegans uses ascaroside pheromones to induce development of the stress-resistant dauer larval stage and to coordinate various behaviors. Peroxisomal beta-oxidation cycles are required for the biosynthesis of the fatty acid-derived side chains of the ascarosides. The three acyl-CoA oxidases, which catalyze the first step in these beta-oxidation cycles, form different protein homo- and heterodimers with distinct substrate preferences. When the acyl-CoA oxidases are expressed alone or in pairs and purified, the resulting acyl-CoA oxidase homo- and heterodimers display different side-chain length preferences in an in vitro activity assay. The ACOX isozymes 1, 2, and 3 are involved in the important mechanism by which Caenorhabditis elegans increases the production of the most potent dauer pheromones, those with the shortest side chains, under specific environmental conditions. An ACOX-1 homodimer controls the production of ascarosideswith side chains with nine or fewer carbons, an ACOX-1/ACOX-3 heterodimer controls the production of those with side chains with seven or fewer carbons, and an ACOX-2 homodimer controls the production of those with omega-side chains with less than five carbons. Role of the ACOX-1/ACOX-2 heterodimer in ascaroside biosynthesis, overview); Caenorhabditis elegans [Zhang 2015]
- physiological function (CrACX2 is a genuine acyl-CoA oxidase, which is responsible for the first step of the peroxisomal fatty acid beta-oxidation spiral. The enzyme is required for breakdown of fatty acids during lipid remobilization); Chlamydomonas reinhardtii [Kong 2017]
- physiological function (acyl-CoA oxidase 1 is involved in gamma-decalactone release from Prunus persica fruits. gamma-Decalactone accumulation in peach mesocarp is highly correlated with ACX enzyme activity and natural PpACX1 content. Adding the purified recombinant PpACX1 induces gamma-decalactone biosynthesis in cultured mesocarp discs in vitro); Prunus persica [Zhang 2017]
- physiological function (acyl-CoA oxidase-1 (ACOX1) is a flavoenzyme that catalyzes the initial and rate-determining reaction of the classical peroxisomal fatty acid oxidation using straight-chain fatty acyl-CoAs as the substrates, which donates electrons to molecular oxygen generating hydrogen peroxide); Rattus norvegicus [Zeng 2017]
- physiological function (involved in fatty acid oxidation, essential energy generation); Rattus norvegicus [Zeng 2008]
- physiological function (the enzyme plays an essential role in the post-embryonic larval development); Haemonchus contortus [Shi 2021]
- physiological function increased expression of isoform ACOX2 in the kidney along with increases in plasma phytanic acid and the altered gut microbiota may be involved in the oxidation in the kidney and the pathogenesis of hypertension; Rattus norvegicus [Okamura 2021]

References:
[Hovik 1989] Hovik, R.; Osmundsen, H. A kinetic investigation of the acyl-CoA oxidase reaction with the use of a novel spectrophotometric assay. Inhibition by acetyl-CoA, CoA and FMN (1989), Biochem. J., 263, 297-299.
[Vamecq 1987] Vamecq, J.; Schepers, L.; Parmentier, G.; Mannaerts, G.P. Inhibition of peroxisomal fatty acyl-CoA oxidase by antimycin A (1987), Biochem. J., 248, 603-607.
[Osumi 1980] Osumi, T.; Hashimoto, T.; Ui, N. Purification and properties of acyl-CoA oxidase from rat liver (1980), J. Biochem., 87, 1735-1746.
[Reubsaet 1988] Reubsaet, F.A.G.; Veerkamp, J.H.; Bukkens, S.G.F.; Trijbels, J.M.F.; Monnens, L.A.H. Acyl-CoA oxidase activity and peroxisomal fatty acid oxidation in rat tissues (1988), Biochim. Biophys. Acta, 958, 434-442.
[Inestrosa 1980] Inestrosa, N.C.; Bronfman, M.; Leighton, F. Purification of the peroxisomal fatty acyl-CoA oxidase from rat liver (1980), Biochem. Biophys. Res. Commun., 95, 7-12.
[Osumi 1978] Osumi, T.; Hashimoto, T. Acyl-CoA oxidase of rat liver: a new enzyme for fatty acid oxidation (1978), Biochem. Biophys. Res. Commun., 83, 479-485.
[Suzuki 1989] Suzuki, H.; Yamada, J.; Watanabe, T.; Suga, T. Compartmentation of dicarboxylic acid beta-oxidation in rat liver: importance of peroxisomes in the metabolism of dicarboxylic acids (1989), Biochim. Biophys. Acta, 990, 25-30.
[Shimizu 1979] Shimizu, S.; Yasui, K.; Tani, Y.; Yamada, H. Acyl-CoA oxidase from Candida tropicalis (1979), Biochem. Biophys. Res. Commun., 91, 108-113.
[Jiang 1983] Jiang, Z.; Thorpe, C. Acyl-CoA oxidase from Candida tropicalis (1983), Biochemistry, 22, 3752-3758.
[Coudron 1983] Coudron, P.E.; Frerman, F.E.; Schowalter, D.B. Chemical and catalytic properties of the peroxisomal acyl-coenzyme A oxidase from Candida tropicalis (1983), Arch. Biochem. Biophys., 226, 324-336.
[Ueda 1985] Ueda, M.; Yamanoi, K.; Morikawa, T.; Okada, H.; Tanaka, A. Peroxisomal localization of enzymes related to fatty acid beta-oxidation in an n-alkane-grown yeast, Candida tropicalis (1985), Agric. Biol. Chem., 49, 1821-1828.
[Nwosu 1986] Nwosu, V.U.; Mackness, M.I.; Burdett, K.; Connock, M.J. Mouse kidney peroxisomal fatty acyl-CoA oxidase chain length specificity (1986), Biochem. Soc. Trans., 14, 128.
[Gerhardt 1985] Gerhardt, B. Substrate specificity of peroxisomal acyl-CoA oxidase (1985), Phytochemistry, 24, 251-252.
[Kirsch 1986] Kirsch, T.; Löffler, H.G.; Kindl, H. Plant acyl-CoA oxidase. Purification, characterization, and monomeric apoprotein (1986), J. Biol. Chem., 261, 8570-8575.
[Sztajer 1993] Sztajer, H.; Wagner, G.; Schmid, R.D. Bacterial short-chain acyl-CoA oxidase: production, purification and characterization (1993), Appl. Microbiol. Biotechnol., 39, 708-713.
[Chu 1995] Chu, R.; Varanasi, U.; Chu, S.; Lin, Y.; Usuda, N.; Rao, M.S.; Reddy, J.K. Overexpression and characterization of the human peroxisomal acyl-CoA oxidase in insect cells (1995), J. Biol. Chem., 270, 4908-4915.
[Froman 2000] Froman, B.E.; Edwards, P.C.; Bursch, A.G.; Dehesh, K. ACX3, a novel medium-chain acyl-coenzyme A oxidase from Arabidopsis (2000), Plant Physiol., 123, 733-741.
[Luo 2000] Luo, Y.S.; Wang, H.J.; Gopalan, K.V.; Srivastava, D.K.; Nicaud, J.M.; Chardot, T. Purification and characterization of the recombinant form of acyl CoA oxidase 3 from the yeast Yarrowia lipolytica (2000), Arch. Biochem. Biophys., 384, 1-8.
[Tamaoki 1997] Tamaoki, H.; Setoyama, C.; Miura, R.; Hazekawa, I.; Nishina, Y.; Shiga, K. Spectroscopic studies of rat liver acyl-CoA oxidase with reference to recognition and activation of substrate (1997), J. Biochem., 121, 1139-1146.
[Hooks 1996] Hooks, M.A.; Bode, K.; Couee, I. Higher-plant medium- and short-chain acyl-CoA oxidases: identification, purification and characterization of two novel enzymes of eukaryotic peroxisomal.beta-oxidation (1996), Biochem. J., 320, 607-614.
[Hooks 1999] Hooks, M.A.; Kellas, F.; Graham, I.A. Long-chain acyl-CoA oxidases of Arabidopsis (1999), Plant J., 20, 1-13.
[Chu 1994] Chu, C.; Mao, L.F.; Schulz, H. Estimation of peroxisomal.beta-oxidation in rat heart by a direct assay of acyl-CoA oxidase (1994), Biochem. J., 302, 23-29.
[Luo 2002] Luo, Y.S.; Nicaud, J.M.; Van Veldhoven, P.P.; Chardot, T. The acyl-CoA oxidases from the yeast Yarrowia lipolytica: characterization of Aox2p (2002), Arch. Biochem. Biophys., 407, 32-38.
[Ngo 2003b] Ngo, S.N.; McKinnon, R.A.; Stupans, I. Identification and cloning of two forms of liver peroxisomal fatty acyl CoA oxidase from the koala (Phascolarctos cinereus) (2003), Gene, 309, 91-99.
[Zeng 2004] Zeng, J.; Li, D. Expression and purification of his-tagged rat peroxisomal acyl-CoA oxidase I wild-type and E421 mutant proteins (2004), Protein Expr. Purif., 38, 153-160.
[Zeng 2006] Zeng, J.; Deng, G.; Li, D. Intrinsic enoyl-CoA isomerase activity of rat acyl-CoA oxidase I (2006), Biochim. Biophys. Acta, 1760, 78-85.
[Bakke 2007] Bakke, M.; Setoyama, C.; Miura, R.; Kajiyama, N. N-Ethylmaleimide-resistant acyl-coenzyme A oxidase from Arthrobacter ureafaciens NBRC 12140: Molecular cloning, gene expression and characterization of the recombinant enzyme (2007), Biochim. Biophys. Acta, 1774, 65-71.
[Alconada 2006] Alconada, T.M.; Juarez, M.P. Acyl-CoA oxidase activity from Beauveria bassiana, an entomopathogenic fungus (2006), J. Basic Microbiol., 46, 435-443.
[Adham 2005] Adham, A.R.; Zolman, B.K.; Millius, A.; Bartel, B. Mutations in Arabidopsis acyl-CoA oxidase genes reveal distinct and overlapping roles in beta-oxidation (2005), Plant J., 41, 859-874.
[Oaxaca-Castillo 2007] Oaxaca-Castillo, D.; Andreoletti, P.; Vluggens, A.; Yu, S.; van Veldhoven, P.P.; Reddy, J.K.; Cherkaoui-Malki, M. Biochemical characterization of two functional human liver acyl-CoA oxidase isoforms 1a and 1b encoded by a single gene (2007), Biochem. Biophys. Res. Commun., 360, 314-319.
[Zeng 2007] Zeng, J.; Liu, Y.; Wu, L.; Li, D. Mutation of Tyr375 to Lys375 allows medium-chain acyl-CoA dehydrogenase to acquire acyl-CoA oxidase activity (2007), Biochim. Biophys. Acta, 1774, 1628-1634.
[Zeng 2008] Zeng, J.; Wu, L.; Zhang, X.; Liu, Y.; Deng, G.; Li, D. Oct-2-en-4-ynoyl-CoA as a specific inhibitor of acyl-CoA oxidase (2008), Org. Lett., 10, 4287-4290.
[Ferdinandusse 2010] Ferdinandusse, S.; Barker, S.; Lachlan, K.; Duran, M.; Waterham, H.; Wanders, R.; Hammans, S. Adult peroxisomal acyl-coenzyme A oxidase deficiency with cerebellar and brainstem atrophy (2010), J. Neurol. Neurosurg. Psychiatry, 81, 310-312.
[Vluggens 2010] Vluggens, A.; Andreoletti, P.; Viswakarma, N.; Jia, Y.; Matsumoto, K.; Kulik, W.; Khan, M.; Huang, J.; Guo, D.; Yu, S.; Sarkar, J.; Singh, I.; Rao, M.S.; Wanders, R.J.; Reddy, J.K.; Cherkaoui-Malki, M. Reversal of mouse acyl-CoA oxidase 1 (ACOX1) null phenotype by human ACOX1b isoform [corrected] (2010), Lab. Invest., 90, 696-708.
[Reiser 2010] Reiser, K.; Davis, M.A.; Hynes, M.J. AoxA is a major peroxisomal long chain fatty acyl-CoA oxidase required for beta-oxidation in A. nidulans (2010), Curr. Genet., 56, 139-150.
[Haddouche 2010] Haddouche, R.; Delessert, S.; Sabirova, J.; Neuveglise, C.; Poirier, Y.; Nicaud, J.M. Roles of multiple acyl-CoA oxidases in the routing of carbon flow towards beta-oxidation and polyhydroxyalkanoate biosynthesis in Yarrowia lipolytica (2010), FEMS Yeast Res., 10, 917-927.
[Khan 2012] Khan, B.R.; Adham, A.R.; Zolman, B.K. Peroxisomal Acyl-CoA oxidase 4 activity differs between Arabidopsis accessions (2012), Plant Mol. Biol., 78, 45-58.
[Zeng 2017] Zeng, J.; Deng, S.; Wang, Y.; Li, P.; Tang, L.; Pang, Y. Specific inhibition of acyl-CoA oxidase-1 by an acetylenic acid improves hepatic lipid and reactive oxygen species (ROS) metabolism in rats fed a high fat diet (2017), J. Biol. Chem., 292, 3800-3809 .
[Zhang 2017] Zhang, L.; Li, H.; Gao, L.; Qi, Y.; Fu, W.; Li, X.; Zhou, X.; Gao, Q.; Gao, Z.; Jia, H. Acyl-CoA oxidase 1 is involved in gamma-decalactone release from peach (Prunus persica) fruit (2017), Plant Cell Rep., 36, 829-842 .
[Kong 2017] Kong, F.; Liang, Y.; Legeret, B.; Beyly-Adriano, A.; Blangy, S.; Haslam, R.P.; Napier, J.A.; Beisson, F.; Peltier, G.; Li-Beisson, Y. Chlamydomonas carries out fatty acid beta-oxidation in ancestral peroxisomes using a bona fide acyl-CoA oxidase (2017), Plant J., 90, 358-371 .
[Zhang 2015] Zhang, X.; Feng, L.; Chinta, S.; Singh, P.; Wang, Y.; Nunnery, J.K.; Butcher, R.A. Acyl-CoA oxidase complexes control the chemical message produced by Caenorhabditis elegans (2015), Proc. Natl. Acad. Sci. USA, 112, 3955-3960 .
[Deng 2018] Deng, S.; Li, P.; Wang, Y.; Zeng, J. tyrosine residues 232 and 401 play a critical role in the binding of the cofactor FAD of acyl-CoA oxidase (2018), Appl. Biochem. Biotechnol., 185, 875-883 .
[Ferdinandusse 2018] Ferdinandusse, S.; Denis, S.; van Roermund, C.W.T.; Preece, M.A.; Koster, J.; Ebberink, M.S.; Waterham, H.R.; Wanders, R.J.A. A novel case of ACOX2 deficiency leads to recognition of a third human peroxisomal acyl-CoA oxidase (2018), Biochim. Biophys. Acta Mol. Basis Dis., 1864, 952-958 .
[Okamura 2021] Okamura, M.; Ueno, T.; Tanaka, S.; Murata, Y.; Kobayashi, H.; Miyamoto, A.; Abe, M.; Fukuda, N. Increased expression of acyl-CoA oxidase 2 in the kidney with plasma phytanic acid and altered gut microbiota in spontaneously hypertensive rats (2021), Hypertens. Res., 44, 651-661 .
[Xin 2019] Xin, Z.; Chen, S.; Ge, L.; Li, X.; Sun, X. The involvement of a herbivore-induced acyl-CoA oxidase gene, CsACX1, in the synthesis of jasmonic acid and its expression in flower opening in tea plant (Camellia sinensis) (2019), Plant Physiol. Biochem., 135, 132-140 .
[Shi 2021] Shi, H.; Huang, X.; Chen, X.; Yang, Y.; Wang, Z.; Yang, Y.; Wu, F.; Zhou, J.; Yao, C.; Ma, G.; Du, A. Acyl-CoA oxidase ACOX-1 interacts with a peroxin PEX-5 to play roles in larval development of Haemonchus contortus (2021), PLoS Pathog., 17, e1009767 .